Reaction: hACE2 + Spike glycoprotein RBD <-> Spike glycoprotein RBD-hACE2 complex (SABIO-RK)

SARS coronavirus: enzyme, ACE2 (Q9BYF1), S (P59594). Source: Characterization of the receptor-binding domain (RBD) of 2019 novel coronavirus: implication for development of RBD protein as a viral attachment inhibitor and vaccine (PMID 32203189).
  - Spike glycoprotein RBD + hACE2 => Spike glycoprotein RBD-hACE2 complex
SARS-CoV-2: enzyme, S (P0DTC2), ACE2 (Q9BYF1). Source: Characterization of the receptor-binding domain (RBD) of 2019 novel coronavirus: implication for development of RBD protein as a viral attachment inhibitor and vaccine (PMID 32203189).
  - Spike glycoprotein RBD + hACE2 => Spike glycoprotein RBD-hACE2 complex